Possible Homo sapiens genes, matched automatically to the figure's text: ATR, IRS1, PDK1

Caption: Aldosterone is synthesized in the zona glomerulosa of the adrenal gland in response to angiotensin II (Ang II), adrenocorticotropin (ACTH), potassium, and lipid soluble factor(s) produced in fat tissue ()., The classical genomic pathway of aldosterone action involves binding to cytosolic MRs and subsequent translocation to the nucleus, gene transcription, and translation of effector proteins involved in regulating sodium and potassium balance across renal tubular epithelial cells., Aldosterone also exerts rapid, non-genomic effects that mediate maladaptive tissue remodeling throughout the cardiovascular and central nervous system, further perpetuating the CMS, insulin resistance, and the hypertensive state. The non-genomic pathways of aldosterone are independent of renal tubular reabsorption of sodium and volume expansion and utilize rapid activation of the tyrosine kinase signaling and subsequent downstream activation of extracellular receptor kinase (ERK1/2), Rho kinase, and protein kinase (PKC) in association with increased cytosolic calcium and generation of reactive oxygen species (ROS).,– The consequences of activating these pathways are increased NADPH oxidase activation/ROS generation, mitochondrial electron transport uncoupling, and downstream activation of redox-sensitive serine kinases (–).,,, As MRs are expressed in numerous tissues, elevated circulating aldosterone levels signaling via nongenomic as well as genomic mechanisms result in a number of maladaptive tissuespecific effects ().
Paper: Aldosterone: Role in the Cardiometabolic Syndrome and Resistant Hypertension. Adam Whaley-Connell, et al. Prog Cardiovasc Dis. ;52(5):401-409. PMC2841057, F4
Pathway figure: Aldosterone: Role in the Cardiometabolic Syndrome and Resistant Hypertension
